Reaction: dTDP-6-deoxy-D-allose + 5-O-beta-D-Mycaminosyltylonolide <-> dTDP + Demethyllactenocin (SABIO-RK)